Organism: Bos taurus
Type: enzyme
EC: 3.4.21.68
General function: Involved in serine-type endopeptidase activity
Specific function: Converts the abundant, but inactive, zymogen plasminogen to plasmin by hydrolyzing a single Arg-Val bond in plasminogen. By controlling plasmin-mediated proteolysis, it plays an important role in tissue remodeling and degradation, in cell migration and many other physiopathological events.

## Reactions
Plasminogen => Plasmin

## Associated metabolites
D-Mannose; Heparin

Protein: Tissue-type plasminogen activator (gene PLAT, UniProt Q28198, BMDBP00234)